Biomass Equation in Clostridioides difficile 630
Subsystem of iCN900, a genome-scale metabolic model of Clostridioides difficile 630. It holds 7 reactions and 1 gene.

1. RNA_1
   ATP + CTP + GTP + H2O + UTP => Ribonucleic acid + ADP + Phosphate + Diphosphate  (cytosol)

2. DNA_1
   ATP + DATP + DCTP + DGTP + DTTP + H2O => Deoxyribonucleic acid + ADP + Phosphate + Diphosphate  (cytosol)

3. PEPGLYCAN
   ATP + H2O + UDP-N-acetyl-D-glucosamine + UDP-N-acetylmuramoyl-L-alanyl-D-glutamyl-meso-2,6-diaminopimelyl-D-alanyl-D-alanine => Cross-linked peptidoglycan + ADP + D-Alanine + Phosphate + UDP  (cytosol)
   Genes: murG

4. CELLWALL
   Cross-linked peptidoglycan + Teichoic acid => Cell wall  (cytosol)

5. PROTEIN_1
   L-Alanine + L-Arginine + L-Asparagine + L-Aspartate + ATP + L-Cysteine + L-Glutamine + L-Glutamate + Glycine + H2O + L-Histidine + L-Isoleucine + L-Leucine + L-Lysine + L-Methionine + L-Phenylalanine + L-Proline + L-Serine + L-Threonine + L-Tryptophan + L-Tyrosine + L-Valine => Protein + ADP + Phosphate  (cytosol)

6. LIPID
   Diglucosyl-1,2 dimyristoylglycerol + Diglucosyl-1,2 dipalmitoylglycerol + Monoglucosyl-1,2 dimyristoylglycerol + Monoglucosyl-1,2 dipalmitoylglycerol + Myristoylcardiolipin + Myristoyllysylphophatidylglycerol + Palmitoylcardiolipin + Palmitoyllysylphophatidylglycerol + Phosphatidylglycerol dihexadecanoyl + Phosphatidylglycerol dioctadecanoyl + Phosphatidylglycerol ditetradecanoyl + Stearoylcardiolipin + Stearoyllysylphophatidylglycerol => Lipid  (cytosol)

7. SOLPOOL
   Acetyl-CoA + L-Alanine + L-Arginine + L-Aspartate + ATP + L-Citrulline + Coenzyme A + Flavin adenine dinucleotide oxidized + Alpha D-glucose + L-Glutamine + L-Glutamate + Glycine + L-Histidine + L-Isoleucine + L-Leucine + L-Lysine + L-Methionine + Nicotinamide adenine dinucleotide + Nicotinamide adenine dinucleotide - reduced + Nicotinamide adenine dinucleotide phosphate + Nicotinamide adenine dinucleotide phosphate - reduced + L-Phenylalanine + Phosphate + L-Proline + L-Serine + L-Threonine + Thymine + L-Valine => Solute Pools  (cytosol)